A compound

## Properties
Formula: C2H5NO2
Exact mass: 75.0320
Mol weight: 75.07

This compound is Methyl carbamate.
KEGG compound C19445

## Cross-references
CAS: 598-55-0
PubChem: 124490117
